LAMTOR5-AS1 (Homo sapiens): relations recorded in Comparative Toxicogenomics Database

LAMTOR5-AS1 is affected by rotenone [PMID 29955902].